Signaling Pathways

Organism: Homo sapiens
Source: Reactome R-HSA-162582

Signal transduction is a process in which extracellular signals elicit changes in cell state and activity. Transmembrane receptors sense changes in the cellular environment by binding ligands, such as hormones and growth factors, or reacting to other types of stimuli, such as light. Stimulation of transmembrane receptors leads to their conformational change which propagates the signal to the intracellular environment by activating downstream signaling cascades. Depending on the cellular context, this may impact cellular proliferation, differentiation, and survival. On the organism level, signal transduction regulates overall growth and behavior.
Receptor tyrosine kinases (RTKs) transmit extracellular signals by phosphorylating their protein partners on conserved tyrosine residues. Some of the best studied RTKs are EGFR (reviewed in Avraham and Yarden, 2011), FGFR (reviewed in Eswarakumar et al, 2005), insulin receptor (reviewed in Saltiel and Kahn, 2001), NGF (reviewed in Reichardt, 2006), PDGF (reviewed in Andrae et al, 2008) and VEGF (reviewed in Xie et al, 2004). RTKs frequently activate downstream signaling through RAF/MAP kinases (reviewed in McKay and Morrison, 2007 and Wellbrock et al 2004), AKT (reviewed in Manning and Cantley, 2007) and PLC- gamma (reviewed in Patterson et al, 2005), which ultimately results in changes in gene expression and cellular metabolism.
Receptor serine/threonine kinases of the TGF-beta family, such as TGF-beta receptors (reviewed in Kang et al. 2009) and BMP receptors (reviewed in Miyazono et al. 2009), transmit extracellular signals by phosphorylating regulatory SMAD proteins on conserved serine and threonine residues. This leads to formation of complexes of regulatory SMADs and SMAD4, which translocate to the nucleus where they act as transcription factors.
WNT receptors transmit their signal through beta-catenin. In the absence of ligand, beta-catenin is constitutively degraded in a ubiquitin-dependent manner. WNT receptor stimulation releases beta-catenin from the destruction complex, allowing it to translocate to the nucleus where it acts as a transcriptional regulator (reviewed in MacDonald et al, 2009 and Angers and Moon, 2009). WNT receptors were originally classified as G-protein coupled receptors (GPCRs). Although they are structurally related, GPCRs primarily transmit their signals through G-proteins, which are trimers of alpha, beta and gamma subunits. When a GPCR is activated, it acts as a guanine nucleotide exchange factor, catalyzing GDP to GTP exchange on the G-alpha subunit of the G protein and its dissociation from the gamma-beta heterodimer. The G-alpha subunit regulates the activity of adenylate cyclase, while the gamma-beta heterodimer can activate AKT and PLC signaling (reviewed in Rosenbaum et al. 2009, Oldham and Hamm 2008, Ritter and Hall 2009).
NOTCH receptors are activated by transmembrane ligands expressed on neighboring cells, which results in cleavage of NOTCH receptor and release of its intracellular domain. NOTCH intracellular domain translocates to the nucleus where it acts as a transcription factor (reviewed in Kopan and Ilagan, 2009).
Integrins are activated by extracellular matrix components, such as fibronectin and collagen, leading to conformational change and clustering of integrins on the cell surface. This results in activation of integrin-linked kinase and other cytosolic kinases and, in co-operation with RTK signaling, regulates survival, proliferation and cell shape and adhesion (reviewed in Hehlgans et al, 2007) .
Besides inducing changes in gene expression and cellular metabolism, extracellular signals that trigger the activation of Rho GTP-ases can trigger changes in the organization of cytoskeleton, thereby regulating cell polarity and cell-cell junctions (reviewed in Citi et al, 2011).
References, PMID: 18483217, 19379690, 11742412, 17496910, 21252999, 19619488, 19536106, 19648010, 18043707, 19458711, 16939974, 17604717, 15863030, 15520807, 16260143, 17084981, 15450248, 19935667, 19762341, 21781017

Child pathways:
- MTOR signalling
- Integrin signaling
- Signaling by TGFB family members
- Signaling by Nuclear Receptors
- Signaling by Erythropoietin
- Intracellular signaling by second messengers
- Signaling by Hippo
- MAPK family signaling cascades
- Signaling by NOTCH
- Signaling by Receptor Tyrosine Kinases
- Death Receptor Signaling
- Signaling by Non-Receptor Tyrosine Kinases
- Signaling by WNT
- Signaling by Hedgehog
- Signaling by Leptin
- Signaling by Rho GTPases, Miro GTPases and RHOBTB3
- Signaling by GPCR

Members (sub-pathways included) (2629): 10694, 1175, 1177, 1188, 1190, 135315770, 160703832, 2182, 2213, 347910408, 3860, 3877, 3879, 3884, 3902, 46504480, 46508122, 4860, 4921, 5004, 5046, 5082, 5585, 6771, 6774, 6776, 6779, 6786, 6789, 7447, 7748, 8371, 8713, 8966, 8967, 9132, 9172, 9208, 9250, AAAS, AAMP, AATF, ABCA1, ABCD3, ABCG1, ABCG5, ABCG8, ABHD12, ABHD17A, ABHD17B, ABHD17C, ABHD6, ABI1, ABI2, ABL1, ABL2, ABR, ACBD5, ACKR1, ACKR2, ACKR3, ACKR4, ACTA2, ACTB, ACTC1, ACTG1, ACTN1, ACTN2, ACTR2, ACTR3, ACVR1B, ACVR1C, ACVR2A, ACVR2B, ACVRL1, ADAM10, ADAM12, ADAM17, ADAP1, ADCY1, ADCY10, ADCY2, ADCY3, ADCY4, ADCY5, ADCY6, ADCY7, ADCY8, ADCY9, ADCYAP1, ADCYAP1R1, ADD3, ADGRE1, ADGRE2, ADGRE3, ADGRE5, ADH1A, ADH1C, ADH4, ADM, ADM2, ADORA1, ADORA2A, ADORA2B, ADORA3, ADRA1A, ADRA1B, ADRA1D, ADRA2A, ADRA2B, ADRA2C, ADRB1, ADRB2, ADRB3, ADRM1, AGO1, AGO2, AGO3, AGO4, AGT, AGTR1, AGTR2, AHCTF1, AHCYL1, AKAP12, AKAP13, AKR1C3, AKT1, AKT1S1, AKT2, AKT3, ALDH1A1, ALDH1A2, ALDH1A3, ALDH3A2, ALDH8A1, ALK, ALKAL1, ALKAL2, ALS2, AMER1, AMH, AMHR2, AMIGO2, AMOT, AMOTL1, AMOTL2, ANGPT1, ANGPTL3, ANKFY1, ANKLE2, ANKRD26, ANLN, ANOS1, ANXA1, AP2A1, AP2A2, AP2B1, AP2M1, AP2S1, APBB1IP, APC, APH1A, APH1B, APLN, APLNR, APOC1, APOC2, APOC4, APOD, APOE, APP, AR, ARAF, ARAP1, ARAP2, ARAP3, ARC, AREG, ARF6, ARFGAP2, ARFGAP3, ARHGAP1, ARHGAP10, ARHGAP11A, ARHGAP11B, ARHGAP12, ARHGAP15, ARHGAP17, ARHGAP18, ARHGAP19, ARHGAP20, ARHGAP21, ARHGAP22, ARHGAP23, ARHGAP24, ARHGAP25, ARHGAP26, ARHGAP27, ARHGAP28, ARHGAP29, ARHGAP30, ARHGAP31, ARHGAP32, ARHGAP33, ARHGAP35, ARHGAP39, ARHGAP4, ARHGAP40, ARHGAP42, ARHGAP44, ARHGAP45, ARHGAP5, ARHGAP6, ARHGAP8, ARHGAP9, ARHGDIA, ARHGDIB, ARHGDIG, ARHGEF1, ARHGEF10, ARHGEF10L, ARHGEF11, ARHGEF12, ARHGEF15, ARHGEF16, ARHGEF17, ARHGEF18, ARHGEF19, ARHGEF2, ARHGEF25, ARHGEF26, ARHGEF28, ARHGEF3, ARHGEF33, ARHGEF35, ARHGEF37, ARHGEF38, ARHGEF39, ARHGEF4, ARHGEF40, ARHGEF5, ARHGEF6, ARHGEF7, ARHGEF9, ARL13B, ARL2, ARL4C, ARMCX3, ARPC1A, ARPC1B, ARPC2, ARPC3, ARPC4, ARPC5, ARRB1, ARRB2, ARTN, ASCL1, ASH2L, ATF1, ATF2, ATN1, ATP1B4, ATP2A1, ATP2A2, ATP2A3, ATP6AP1, ATP6V0A1, ATP6V0A2, ATP6V0A4, ATP6V0B, ATP6V0C, ATP6V0D1, ATP6V0D2, ATP6V0E1, ATP6V0E2, ATP6V1A, ATP6V1B1, ATP6V1B2, ATP6V1C1, ATP6V1C2, ATP6V1D, ATP6V1E1, ATP6V1E2, ATP6V1F, ATP6V1G1, ATP6V1G2, ATP6V1G3, ATP6V1H, AURKB, AVP, AVPR1A, AVPR1B, AVPR2, AXIN1, AXIN2, AXL, B4GALT1, B9D2, BAD, BAG4, BAIAP2, BAIAP2L1, BAIAP2L2, BAMBI, BASP1, BAX, BCAP31, BCAR1, BCL2, BCL2L1, BCL2L11, BCL9, BCL9L, BCR, BDKRB1, BDKRB2, BDNF, BEX3, BIRC2, BIRC3, BIRC5, BLTP3B, BMI1, BMP10, BMP2, BMPR1A, BMPR1B, BMPR2, BOC, BRAF, BRAP, BRK1, BRS3, BTC, BTK, BTRC, BUB1, BUB1B, BUB3, C113802, C119619, C1QBP, C3, C3AR1, C5, C5AR1, C5AR2, CAB39, CAB39L, CALCA, CALCB, CALCR, CALCRL, CALM1, CAMK2A, CAMK2B, CAMK2D, CAMK2G, CAMK4, CAMKK1, CAMKK2, CAPZB, CARM1, CASP10, CASP2, CASP3, CASP8, CASP9, CASR, CAV1, CAV2, CAVIN1, CBFB, CBL, CBX2, CBX4, CBX6, CBX8, CBY1, CCDC187, CCDC88A, CCDC88C, CCK, CCKAR, CCKBR, CCL1, CCL11, CCL13, CCL16, CCL17, CCL19, CCL2, CCL20, CCL21, CCL22, CCL23, CCL25, CCL27, CCL28, CCL3, CCL3L1, CCL4, CCL4L1, CCL5, CCL7, CCNC, CCND1, CCND3, CCNE1, CCNK, CCNT1, CCNT2, CCP110, CCR1, CCR10, CCR2, CCR3, CCR4, CCR5, CCR6, CCR7, CCR8, CCR9, CCRL2, CCT2, CCT6A, CCT7, CD19, CD274, CD28, CD55, CD80, CD86, CDC14A, CDC14B, CDC20, CDC25C, CDC37, CDC42, CDC42BPA, CDC42BPB, CDC42EP1, CDC42EP2, CDC42EP3, CDC42EP4, CDC42EP5, CDC42SE2, CDC73, CDCA8, CDH1, CDH5, CDK1, CDK2, CDK4, CDK5, CDK5R1, CDK5R2, CDK8, CDK9, CDKN1A, CDKN1B, CDKN2B, CDON, CENPA, CENPC, CENPE, CENPF, CENPH, CENPI, CENPK, CENPL, CENPM, CENPN, CENPO, CENPP, CENPQ, CENPS, CENPT, CENPU, CEP97, CER1, CETP, CFL1, CFLAR, CFTR, CGA, CGN, CHD1, CHD3, CHD4, CHD8, CHEK1, CHN1, CHN2, CHRDL1, CHRM1, CHRM2, CHRM3, CHRM4, CHRM5, CHUK, CILP, CIT, CITED1, CKAP4, CKAP5, CKB, CLASP1, CLASP2, CLIP1, CLIP3, CLTA, CLTB, CLTC, CMA1, CMKLR1, CNKSR1, CNKSR2, CNOT6L, CNR1, CNR2, CNTN1, COL1A2, COL4A1, COL4A2, COL4A3, COL4A4, COL4A5, COL6A1, COL6A2, COL6A3, COL6A5, COL6A6, COL9A1, COL9A2, COL9A3, COPS2, COPS4, CORT, CPD, CPNE8, CPSF7, CRABP1, CRABP2, CREB1, CREBBP, CRH, CRHBP, CRHR1, CRHR2, CRK, CRKL, CSF2, CSF2RA, CSF2RB, CSK, CSN2, CSNK1A1, CSNK1E, CSNK1G2, CSNK2A1, CSNK2A2, CSNK2B, CTBP1, CTBP2, CTNNA1, CTNNB1, CTNNBIP1, CTNND1, CTSD, CTTN, CUL1, CUL3, CUL5, CX3CL1, CX3CR1, CXCL1, CXCL10, CXCL11, CXCL12, CXCL13, CXCL16, CXCL2, CXCL3, CXCL5, CXCL6, CXCL8, CXCL9, CXCR1, CXCR2, CXCR3, CXCR4, CXCR5, CXCR6, CXXC4, CXXC5, CYBA, CYBB, CYFIP1, CYFIP2, CYLD, CYP26A1, CYP26B1, CYP26C1, CYSLTR1, CYSLTR2, DAAM1, DAB2IP, DACT1, DAGLA, DAGLB, DBN1, DBT, DDRGK1, DDX39B, DDX4, DDX5, DEF6, DEPDC1B, DERL2, DGKA, DGKB, DGKD, DGKE, DGKG, DGKH, DGKI, DGKK, DGKQ, DGKZ, DHH, DHRS3, DHRS4, DHRS9, DIAPH1, DIAPH2, DIAPH3, DISP2, DKK1, DKK2, DKK4, DLAT, DLC1, DLD, DLG1, DLG2, DLG3, DLG4, DLG5, DLGAP5, DLK1, DLL1, DLL4, DNAJB1, DNAL4, DNER, DNM1, DNM2, DNM3, DNMBP, DNMT1, DOCK1, DOCK10, DOCK11, DOCK2, DOCK3, DOCK4, DOCK5, DOCK6, DOCK7, DOCK8, DOCK9, DOK1, DPY30, DRAP1, DRC4, DRD1, DRD2, DRD3, DRD4, DRD5, DSG1, DSG2, DSN1, DSP, DST, DTX1, DTX2, DTX4, DUSP1, DUSP10, DUSP16, DUSP2, DUSP3, DUSP4, DUSP5, DUSP6, DUSP7, DUSP8, DUSP9, DVL1, DVL2, DVL3, DYNC1H1, DYNC1I1, DYNC1I2, DYNC1LI1, DYNC1LI2, DYNC2H1, DYNLL1, DYNLL2, DZIP1, E2F1, E2F3, E2F4, E2F5, EBAG9, ECE1, ECE2, ECT2, EDN1, EDN2, EDN3, EDNRA, EDNRB, EED, EEF2K, EEPD1, EFCAB7, EFHD2, EGF, EGFR, EGR1, EGR2, EGR3, EGR4, EIF4B, EIF4E, EIF4EBP1, EIF4G1, ELANE, ELF3, ELK1, ELMO1, ELMO2, EMC3, EMD, EP300, EPAS1, EPGN, EPHA2, EPN1, EPO, EPOR, EPS15, EPS15L1, EPSTI1, ERBB2, ERBB3, ERBB4, ERBIN, ERCC6L, EREG, ERLEC1, ESR1, ESR2, ESRP1, ESRP2, ESYT1, ETV4, EVC, EVC2, EVL, EZH2, F11R, F2, F2R, F2RL1, F2RL2, F2RL3, F3, FABP5, FABP6, FABP7, FADD, FAF2, FAM135A, FAM13A, FAM13B, FAM169A, FAM91A1, FARP1, FARP2, FAS, FASLG, FASN, FBXW7, FCER2, FER, FERMT2, FES, FFAR1, FFAR2, FFAR3, FFAR4, FGA, FGB, FGD1, FGD2, FGD3, FGD4, FGD5, FGF1, FGF10, FGF16, FGF17, FGF18, FGF19, FGF2, FGF20, FGF22, FGF23, FGF3, FGF4, FGF5, FGF6, FGF7, FGF8, FGF9, FGFBP1, FGFBP2, FGFBP3, FGFR1, FGFR2, FGFR2b, FGFR2c, FGFR3, FGFR4, FGFRL1, FGG, FILIP1, FKBP1A, FKBP4, FKBP5, FLNA, FLOT1, FLOT2, FLRT1, FLRT2, FLRT3, FLT1, FLT3, FLT3LG, FLT4, FMNL1, FMNL2, FMNL3, FN1, FNBP1, FNBP1L, FNTA, FNTB, FOS, FOSB, FOSL1, FOXA1, FOXH1, FOXO1, FOXO3, FOXO4, FOXO6, FPR1, FPR2, FPR3, FRAT1, FRAT2, FRK, FRS2, FRS3, FSHB, FSHR, FST, FSTL1, FSTL3, FURIN, FUZ, FYN, FZD1, FZD10, FZD2, FZD3, FZD4, FZD5, FZD6, FZD7, FZD8, FZD9, GAB1, GAB2, GABBR1, GABBR2, GABRA1, GABRB1, GABRB2, GABRB3, GABRG2, GABRG3, GABRQ, GAL, GALNT3, GALR1, GALR2, GALR3, GARRE1, GAS1, GAST, GATA3, GATAD2A, GATAD2B, GCG, GCGR, GDF2, GDNF, GFAP, GFOD1, GFRA1, GFRA2, GFRA3, GFRA4, GGA3, GHRH, GHRHR, GHRL, GHSR, GIP, GIPC1, GIPR, GIT1, GIT2, GJA1, GLI1, GLI2, GLI3, GLP1R, GLP2R, GMIP, GNA11, GNA12, GNA13, GNA14, GNA15, GNAI1, GNAI2, GNAI3, GNAL, GNAO1, GNAQ, GNAS, GNAT1, GNAT2, GNAT3, GNAZ, GNB1, GNB2, GNB3, GNB4, GNB5, GNG10, GNG11, GNG12, GNG13, GNG2, GNG3, GNG4, GNG5, GNG7, GNG8, GNGT1, GNGT2, GNRH1, GNRH2, GNRHR, GNRHR2, GOLGA3, GOLGA7, GOLGA8R, GOPC, GPAM, GPBAR1, GPC5, GPER1, GPHA2, GPHB5, GPNMB, GPR132, GPR143, GPR15, GPR150, GPR161, GPR17, GPR176, GPR18, GPR183, GPR20, GPR25, GPR27, GPR31, GPR32, GPR35, GPR37, GPR37L1, GPR39, GPR4, GPR45, GPR55, GPR65, GPR68, GPR83, GPR84, GPRC6A, GPS1, GPS2, GPSM1, GPSM2, GPSM3, GRAP, GRAP2, GRB10, GRB2, GRB7, GREB1, GREM2, GRIN1, GRIN2B, GRIN2D, GRK2, GRK3, GRK5, GRK6, GRM1, GRM2, GRM3, GRM4, GRM5, GRM6, GRM7, GRM8, GRP, GRPR, GSK3A, GSK3B, GTF2A1, GTF2A2, GTF2F1, GTF2F2, GZMB, H2AB1, H2AC14, H2AC18, H2AC20, H2AC4, H2AC6, H2AC7, H2AJ, H2AX, H2AZ2, H2BC1, H2BC11, H2BC12, H2BC12L, H2BC13, H2BC14, H2BC15, H2BC17, H2BC21, H2BC26, H2BC3, H2BC4, H2BC5, H2BC9, H3-3A, H3-4, H3C1, H3C15, H4C1, HBEGF, HCAR1, HCAR2, HCAR3, HCRT, HCRTR1, HCRTR2, HDAC1, HDAC10, HDAC11, HDAC2, HDAC3, HDAC4, HDAC5, HDAC6, HDAC7, HDAC8, HDAC9, HEBP1, HECW1, HELLS, HES1, HES5, HEY1, HEY2, HEYL, HGF, HGFAC, HGS, HHAT, HHIP, HIF1A, HINT2, HMOX2, HNRNPA1, HNRNPC, HNRNPF, HNRNPH1, HNRNPM, HPN, HRAS, HRH1, HRH2, HRH3, HRH4, HSP90AA1, HSP90AB1, HSPB1, HSPE1, HTR1A, HTR1B, HTR1D, HTR1E, HTR1F, HTR2A, HTR2B, HTR2C, HTR4, HTR5A, HTR6, HTR7, IAPP, ICMT, ICOS, ID1, ID2, ID3, ID4, IDE, IER3, IFT122, IFT140, IFT172, IFT52, IFT57, IFT88, IGF1, IGF1R, IGF2, IGF2BP1, IHH, IKBKB, IKBKE, IKBKG, IKZF1, IL17RD, IL1RAP, IL2, IL2RA, IL2RB, IL2RG, IL3, IL32, IL33, IL33R, IL3RA, IL5, IL5RA, IL6, IL6R, IL6ST, INCENP, INHA, INHBA, INHBB, INS, INSL3, INSL5, INSR, INTU, IQCE, IQGAP1, IQGAP2, IQGAP3, IRAK1, IRAK4, IRS1, IRS2, IRS4, ITCH, ITGA2, ITGA2B, ITGA3, ITGA5, ITGA8, ITGAV, ITGB1, ITGB3, ITGB3BP, ITGB5, ITGB6, ITGB8, ITPR1, ITPR2, ITPR3, ITSN1, ITSN2, JAG1, JAG2, JAK1, JAK2, JAK3, JUN, JUNB, JUND, JUP, KALRN, KANK1, KAT2A, KAT2B, KAT5, KBTBD7, KCTD13, KCTD3, KCTD6, KDM1A, KDM1B, KDM3A, KDM4A, KDM4B, KDM4C, KDR, KEL, KHDRBS1, KHDRBS2, KHDRBS3, KIDINS220, KIF14, KIF18A, KIF2A, KIF2B, KIF2C, KIF3A, KIF5A, KIF5B, KIF7, KISS1, KISS1R, KIT, KITLG, KL, KLB, KLC1, KLC2, KLC3, KLC4, KLF16, KLHL12, KLK2, KLK3, KMT2B, KNG1, KNL1, KNTC1, KPNA2, KRAS, KREMEN1, KREMEN2, KSR1, KSR2, KTN1, LAMA1, LAMA2, LAMA3, LAMA4, LAMA5, LAMB1, LAMB2, LAMB3, LAMC1, LAMC2, LAMC3, LAMTOR1, LAMTOR2, LAMTOR3, LAMTOR4, LAMTOR5, LAT, LATS1, LATS2, LBR, LCK, LEF1, LEMD3, LEO1, LEP, LEPR, LETM1, LFNG, LGR4, LGR5, LGR6, LHB, LHCGR, LIMK1, LIMK2, LIN7B, LINC01139, LINGO1, LMAN1, LMNB1, LPAR1, LPAR2, LPAR3, LPAR4, LPAR5, LPAR6, LRIG1, LRP5, LRP6, LRRC1, LRRC41, LRRC7, LRRK2, LTB4R, LTB4R2, LTBP1, LTBP2, LTBP3, LTBP4, LTK, LYL1, LYN, LYPLA1, MACO1, MAD1L1, MAD2L1, MADD, MAF1, MAG, MAGED1, MAML1, MAML2, MAML3, MAMLD1, MAP2K1, MAP2K2, MAP2K5, MAP3K11, MAP3K7, MAPK1, MAPK11, MAPK12, MAPK13, MAPK14, MAPK3, MAPK4, MAPK6, MAPK7, MAPK8, MAPKAP1, MAPKAPK2, MAPKAPK3, MAPKAPK5, MAPRE1, MARK3, MAS1, MATK, MBD3, MC1R, MC2R, MC3R, MC4R, MC5R, MCAM, MCF2, MCF2L, MCHR1, MCHR2, MDK, MDM2, MECOM, MED1, MEF2A, MEF2C, MEF2D, MEMO1, MEN1, MET, MFN1, MFN2, MFNG, MGLL, MIB1, MIB2, MIR106A, MIR106B, MIR142, MIR144, MIR150, MIR17, MIR181C, MIR19A, MIR19B1, MIR19B2, MIR200B, MIR200C, MIR205, MIR206, MIR20A, MIR20B, MIR21, MIR214, MIR22, MIR23B, MIR25, MIR26A1, MIR26A2, MIR26B, MIR27B, MIR302A, MIR33A, MIR33B, MIR34A, MIR34B, MIR34C, MIR449A, MIR449B, MIR449C, MIR613, MIR92B, MIR93, MIRLET7A1, MIS12, MKNK1, MKRN1, MKS1, MLN, MLNR, MLST8, MMP10, MMP14, MMP16, MMP2, MMP3, MMP7, MMP9, MOB1A, MOB1B, MOSPD2, MOV10, MPP7, MRAS, MRGPRD, MRTFA, MSI2, MST1, MST1R, MTA1, MTA2, MTA3, MTMR1, MTMR4, MTNR1A, MTNR1B, MTOR, MTR, MTX1, MUC13, MUC20, MXD4, MYB, MYC, MYCN, MYD88, MYF5, MYF6, MYH10, MYH11, MYH14, MYH9, MYL12B, MYL6, MYL9, MYLIP, MYLK, MYO19, MYO6, MYO9A, MYO9B, MYOD1, MYOG, NAB1, NAB2, NBEA, NCAM1, NCBP1, NCBP2, NCF1, NCF2, NCF4, NCK1, NCK2, NCKAP1, NCKAP1L, NCKIPSD, NCOA1, NCOA2, NCOA3, NCOR1, NCOR2, NCSTN, NDC80, NDE1, NDEL1, NDUFA5, NDUFS3, NEDD4, NEDD4L, NEDD8, NEFL, NELFB, NET1, NEURL1, NEURL1B, NF1, NF2, NFATC1, NFKB1, NFKBIA, NGEF, NGF, NGFR, NHS, NIPSNAP2, NISCH, NLK, NLN, NMB, NMBR, NMS, NMU, NMUR1, NMUR2, NOG, NOS3, NOTCH1, NOTCH2, NOTCH2NLA, NOTCH2NLB, NOTCH2NLC, NOTCH2NLR, NOTCH3, NOTCH4, NOTUM, NOX1, NOX3, NOXA1, NOXO1, NPB, NPBWR1, NPBWR2, NPFF, NPFFR1, NPFFR2, NPHP4, NPS, NPSR1, NPW, NPY, NPY1R, NPY2R, NPY4R, NPY5R, NR1H2, NR1H3, NR2E1, NR3C1, NR4A1, NR5A2, NRAS, NRG1, NRG2, NRG3, NRG4, NRIP1, NRP1, NRP2, NRTN, NSFL1C, NSL1, NSMAF, NTF3, NTF4, NTRK1, NTRK2, NTRK3, NTS, NTSR1, NTSR2, NUDC, NUF2, NUMB, NUP107, NUP133, NUP160, NUP37, NUP43, NUP85, NUP98, OBSCN, OCRL, OFD1, OMG, OPHN1, OPN1LW, OPN1MW, OPN1SW, OPN3, OPN4, OPN5, OPRD1, OPRK1, OPRL1, OPRM1, OPTN, OS9, OSBPL11, OTUD1, OTUD3, OTUD7B, OTULIN, OXER1, OXGR1, OXT, OXTR, P2RY1, P2RY10, P2RY11, P2RY12, P2RY13, P2RY14, P2RY2, P2RY4, P2RY6, P4HB, PAFAH1B1, PAG1, PAK1, PAK2, PAK3, PAK4, PAK5, PAK6, PAQR3, PARD3, PARD6A, PARD6B, PARP1, PBX1, PCDH7, PCK1, PCP2, PCSK5, PCSK6, PDE10A, PDE11A, PDE1A, PDE1B, PDE1C, PDE2A, PDE3A, PDE3B, PDE4A, PDE4B, PDE4C, PDE4D, PDE5A, PDE6A, PDE6B, PDE6D, PDE6G, PDE7A, PDE7B, PDE8A, PDE8B, PDGFA, PDGFB, PDGFC, PDGFD, PDGFRA, PDGFRB, PDHA1, PDHA2, PDHB, PDHX, PDK1, PDK2, PDK3, PDK4, PDPK1, PDYN, PEA15, PEAK1, PEBP1, PELP1, PENK, PF4, PFN1, PFN2, PGF, PGK1, PGR, PGRMC2, PHB1, PHC1, PHC2, PHC3, PHIP, PHLPP1, PHLPP2, PICALM, PIK3AP1, PIK3C3, PIK3CA, PIK3CB, PIK3CD, PIK3CG, PIK3R1, PIK3R2, PIK3R3, PIK3R4, PIK3R5, PIK3R6, PIN1, PIP4K2A, PIP4K2B, PIP4K2C, PIP5K1A, PIP5K1B, PIP5K1C, PKN1, PKN2, PKN3, PKP4, PLA2G4A, PLAT, PLCB1, PLCB2, PLCB3, PLCB4, PLCG1, PLCG2, PLD1, PLD2, PLEKHG1, PLEKHG2, PLEKHG3, PLEKHG4, PLEKHG4B, PLEKHG5, PLEKHG6, PLG, PLIN1, PLIN3, PLK1, PLPPR1, PLPPR2, PLPPR3, PLPPR4, PLPPR5, PLTP, PLXNA1, PLXNB1, PLXND1, PMCH, PMEPA1, PMF1, PML, PNOC, POFUT1, POGLUT1, POLR2A, POLR2B, POLR2C, POLR2D, POLR2E, POLR2F, POLR2G, POLR2H, POLR2I, POLR2J, POLR2K, POLR2L, POMC, PORCN, POTEE, POU2F1, PPARD, PPARG, PPBP, PPID, PPM1A, PPP1CA, PPP1CB, PPP1CC, PPP1R12A, PPP1R12B, PPP1R14A, PPP1R15A, PPP1R1B, PPP2CA, PPP2CB, PPP2R1A, PPP2R1B, PPP2R5A, PPP2R5B, PPP2R5C, PPP2R5D, PPP2R5E, PPP3CA, PPP3CB, PPP3CC, PPP3R1, PPP5C, PPY, PRAG1, PRC1, PRDM1, PRDM4, PREX1, PREX2, PRICKLE1, PRKAA1, PRKAA2, PRKAB1, PRKAB2, PRKACA, PRKACB, PRKACG, PRKAG1, PRKAG2, PRKAG3, PRKAR1A, PRKAR1B, PRKAR2A, PRKAR2B, PRKCA, PRKCB, PRKCD, PRKCE, PRKCG, PRKCH, PRKCI, PRKCQ, PRKCZ, PRKG1, PRKG2, PRKX, PRLH, PRLHR, PRMT1, PROK1, PROK2, PROKR1, PROKR2, PRR5, PSAP, PSEN1, PSEN2, PSENEN, PSMA1, PSMA2, PSMA3, PSMA4, PSMA5, PSMA6, PSMA7, PSMB1, PSMB2, PSMB3, PSMB4, PSMB5, PSMB6, PSMB7, PSMC1, PSMC2, PSMC3, PSMC4, PSMC5, PSMC6, PSMD1, PSMD11, PSMD12, PSMD13, PSMD14, PSMD2, PSMD3, PSMD6, PSMD7, PSMD8, PSPN, PTAFR, PTBP1, PTCH1, PTCH2, PTCRA, PTEN, PTENP1, PTGDR, PTGDR2, PTGER1, PTGER2, PTGER3, PTGER4, PTGES3, PTGFR, PTGIR, PTH, PTH1R, PTH2, PTH2R, PTHLH, PTK2, PTK2B, PTK6, PTN, PTPN1, PTPN11, PTPN12, PTPN13, PTPN18, PTPN2, PTPN3, PTPN6, PTPN7, PTPRA, PTPRF, PTPRJ, PTPRK, PTPRO, PTPRS, PTPRU, PTPRZ1, PXN, PYGO1, PYGO2, PYY, QRFP, QRFPR, RAB4A, RAB4B, RAB6A, RAB7A, RAB9A, RAB9B, RAC1, RAC2, RAC3, RACGAP1, RACK1, RAD21, RAF1, RAG1, RAG2, RALA, RALB, RALBP1, RALGAPA1, RALGDS, RAMP1, RAMP2, RAMP3, RANBP10, RANBP2, RANBP9, RANGAP1, RAP1A, RAP1B, RAP1GDS1, RAPGEF1, RAPGEF2, RAPGEF3, RAPGEF4, RARA, RARB, RARG, RASA1, RASA2, RASA3, RASA4, RASAL1, RASAL2, RASAL3, RASGEF1A, RASGRF1, RASGRF2, RASGRP1, RASGRP2, RASGRP3, RASGRP4, RBBP4, RBBP5, RBBP6, RBBP7, RBCK1, RBFOX2, RBL1, RBMX, RBPJ, RBX1, RCC2, RCE1, RCOR1, RDH10, RDH11, RDH13, RDH14, RDH16, RDH5, RELA, REST, RET, RFNG, RGL1, RGL2, RGL3, RGR, RGS1, RGS10, RGS11, RGS12, RGS13, RGS14, RGS16, RGS17, RGS18, RGS19, RGS2, RGS20, RGS21, RGS22, RGS3, RGS4, RGS5, RGS6, RGS7, RGS8, RGS9, RGSL1, RHEB, RHO, RHOA, RHOB, RHOBTB1, RHOBTB2, RHOBTB3, RHOC, RHOD, RHOF, RHOG, RHOH, RHOJ, RHOQ, RHOT1, RHOT2, RHOU, RHOV, RHPN1, RHPN2, RICTOR, RING1, RIPK1, RIPK2, RIT1, RIT2, RLN2, RLN3, RND1, RND2, RND3, RNF111, RNF146, RNF2, RNF20, RNF31, RNF41, RNF43, RNR2, ROCK1, ROCK2, ROPN1, ROR1, ROR2, RPGRIP1L, RPS27, RPS27A, RPS6, RPS6KA1, RPS6KA2, RPS6KA3, RPS6KA5, RPS6KB1, RPS6KB2, RPTOR, RRAD, RRAGA, RRAGB, RRAGC, RRAGD, RRAS2, RRH, RSPO1, RSPO2, RSPO3, RSPO4, RTKN, RTN4, RUNX1, RUNX3, RUVBL1, RXFP1, RXFP2, RXFP3, RXFP4, RXRA, RXRB, RXRG, RYK, S100A8, S100A9, S100B, S1PR1, S1PR2, S1PR3, S1PR4, S1PR5, SAA1, SACK1A, SACK1B, SACK1D, SALL4, SAMM50, SAV1, SCAI, SCD, SCFD1, SCMH1, SCRIB, SCT, SCTR, SCUBE2, SDR16C5, SEC13, SEH1L, SEL1L, SEM1, SEMA4F, SENP1, SEPTIN7, SERPINE1, SFN, SFPQ, SFRP1, SFRP2, SGK1, SGO1, SGO2, SH2B1, SH2B2, SH2B3, SH2D2A, SH3BP1, SH3GL1, SH3GL2, SH3GL3, SH3KBP1, SH3PXD2A, SH3RF1, SHARPIN, SHB, SHC1, SHC2, SHC3, SHH, SHKBP1, SHMT2, SHOC2, SIN3A, SIRT6, SKA1, SKA2, SKI, SKIL, SKP1, SLC1A5, SLC38A9, SLC4A7, SLITRK3, SLITRK5, SLK, SMAD1, SMAD2, SMAD3, SMAD4, SMAD5, SMAD6, SMAD7, SMAD9, SMARCA4, SMC1A, SMC3, SMO, SMPD2, SMPD3, SMURF1, SMURF2, SNAI1, SNAI2, SNAP23, SNW1, SNX3, SOCS1, SOCS3, SOCS6, SORCS3, SOS1, SOS2, SOST, SOWAHC, SOX13, SOX17, SOX2, SOX3, SOX4, SOX6, SOX7, SOX9, SP1, SPARC, SPATA13, SPATA2, SPC24, SPC25, SPDL1, SPEN, SPHK1, SPINT1, SPINT2, SPOP, SPOPL, SPP1, SPPL2A, SPPL2B, SPRED1, SPRED2, SPRED3, SPRY1, SPRY2, SPTA1, SPTAN1, SPTB, SPTBN1, SPTBN2, SPTBN4, SPTBN5, SQSTM1, SRC, SREBF1, SRF, SRGAP1, SRGAP2, SRGAP3, SRMS, SRRM1, SRY, SST, SSTR1, SSTR2, SSTR3, SSTR4, SSTR5, ST3GAL3, ST3GAL4, ST3GAL6, STAG1, STAG2, STAM, STAM2, STAP2, STARD13, STARD8, STAT1, STAT3, STAT5A, STAT5B, STAT6, STBD1, STEAP3, STIP1, STK10, STK11, STK3, STK38, STK4, STMN1, STMN2, STOM, STRADA, STRADB, STRAP, STRN, STUB1, STX5, SUCNR1, SUFU, SUZ12, SWAP70, SYDE1, SYDE2, SYK, SYNGAP1, SYVN1, TAAR1, TAAR2, TAAR3P, TAAR5, TAAR6, TAAR8, TAAR9, TAB1, TAB2, TAB3, TAC1, TAC3, TACC3, TACR1, TACR2, TACR3, TAGAP, TAOK1, TAOK3, TAS1R1, TAS1R2, TAS1R3, TAS2R1, TAS2R10, TAS2R13, TAS2R14, TAS2R16, TAS2R19, TAS2R20, TAS2R3, TAS2R30, TAS2R31, TAS2R38, TAS2R39, TAS2R4, TAS2R40, TAS2R41, TAS2R42, TAS2R43, TAS2R45, TAS2R46, TAS2R5, TAS2R50, TAS2R60, TAS2R7, TAS2R8, TAS2R9, TAX1BP1, TAX1BP3, TBK1, TBL1X, TBL1XR1, TBP, TBXA2R, TCF12, TCF3, TCF4, TCF7, TCF7L1, TCF7L2, TCIRG1, TEC, TEK, TERT, TEX2, TFDP1, TFDP2, TFF1, TFF3, TFRC, TGFA, TGFB1, TGFB2, TGFB3, TGFBR1, TGFBR2, TGFBR3, TGIF1, TGIF2, THBS1, THBS2, THBS3, THBS4, THEM4, TIA1, TIAL1, TIAM1, TIAM2, TIMP1, TIMP2, TJP1, TJP2, TLE1, TLE2, TLE3, TLE4, TLE5, TLN1, TLR9, TMED2, TMED5, TMEM59, TMEM87A, TMOD3, TMPO, TNF, TNFAIP1, TNFAIP3, TNFRSF10A, TNFRSF10B, TNFRSF10D, TNFRSF1A, TNFSF10, TNK2, TNKS, TNKS2, TNRC6A, TNRC6B, TNRC6C, TNS3, TNS4, TOR1AIP1, TP53, TPH1, TPM3, TPM4, TRA2B, TRADD, TRAF1, TRAF2, TRAF6, TRAK1, TRAK2, TRAT1, TRH, TRHR, TRIB1, TRIB3, TRIM27, TRIM33, TRIO, TRIP10, TRPC3, TRPC6, TRPC7, TRRAP, TSC1, TSC2, TSHB, TSHR, TTC21B, TUBA1B, TULP3, TWF1, TXNL1, TYK2, UACA, UBA52, UBB, UBC, UBE2D1, UBE2D2, UBE2D3, UBE2L3, UBE2M, UBXN11, UCHL5, UCN, UCN2, UCN3, UGT1A3, UHMK1, ULK1, ULK3, USF1, USF2, USP13, USP15, USP17L2, USP2, USP21, USP34, USP4, USP7, USP8, USP9X, UTS2, UTS2B, UTS2R, VAMP3, VANGL1, VANGL2, VAPA, VAPB, VAV1, VAV2, VAV3, VCL, VCP, VEGFA, VEGFB, VEGFC, VEGFD, VGF, VHL, VIM, VIP, VIPR1, VIPR2, VMA22, VPS26A, VPS29, VPS35, VRK2, VRK3, VWF, WAS, WASF1, WASF2, WASF3, WASL, WDR11, WDR19, WDR35, WDR5, WDR6, WDR81, WDR83, WDR91, WHAMM, WIF1, WIPF1, WIPF2, WIPF3, WLS, WNT1, WNT10A, WNT10B, WNT11, WNT16, WNT2, WNT2B, WNT3, WNT3A, WNT4, WNT5A, WNT5B, WNT6, WNT7A, WNT7B, WNT8A, WNT8B, WNT9A, WNT9B, WWC1, WWOX, WWP1, WWP2, WWTR1, XCL1, XCL2, XCR1, XIAP, XK, XPO1, YAP1, YBX1, YES1, YKT6, YWHAB, YWHAE, YWHAG, YWHAH, YWHAQ, YWHAZ, YY1, ZAP70, ZDHHC21, ZDHHC7, ZDHHC9, ZFYVE16, ZFYVE9, ZNF217, ZNF512B, ZNRF3, ZRANB1, ZW10, ZWILCH, ZWINT
Severe acute respiratory syndrome coronavirus 2 genes: M, N
Vaccinia virus WR genes: OPG199
Cowpox virus (Brighton Red) genes: OPG199
Human herpesvirus 5 strain AD169 genes: UL36